# AIIB/b3 integrin
Type: complex
Organism: Homo sapiens
Identifier: SIGNOR-C173
Members: ITGB3, ITGA2B

Curated causal relations that act on it:
- CIB2 (Calcium and integrin-binding family member 2) up-regulates the activity of AIIB/b3 integrin (complex) by binding.
  Evidence (PMID 35408910; Homo sapiens): So far, two integrins have been found to interact with CIB2: αIIbβ3 is expressed by platelets and megakaryocytes and, apparently, a common target for all CIB family members, at odds with α7Bβ1D, which seems to be CIB2-specific and is expressed in skeletal muscles.
- TLN1 (Talin-1) up-regulates the activity of AIIB/b3 integrin (complex) by binding.
  Evidence (PMID 19118207; Mus musculus, blood platelet): Over the past 10 years, the binding of talin to the cytoplasmic tail of integrin-β subunits has been established to have a key role in integrin activation. Binding of the phosphotyrosinebinding (PTB)-domain-like subdomain of the protein 4.1, ezrin, radixin, moesin (FERM) domain of talin to the conserved WxxxNP(I/L)Y motif of the β-integrin tail permits additional weaker interactions between talin and the membrane-proximal region of the tail that trigger integrin activation, probably through the disruption of inhibitory interactions between α- and β-subunit cytoplasmic tails.
  Evidence (PMID 16418530; Homo sapiens, blood platelet): In response to agonist stimulation, the alphaIIbbeta3 integrin on platelets is converted to an active conformation that binds fibrinogen and mediates platelet aggregation. This process contributes to both normal hemostasis and thrombosis. Activation of alphaIIbbeta3 is believed to occur in part via engagement of the beta3 cytoplasmic tail with talin; however, the role of the alphaIIb tail and its potential binding partners in regulating alphaIIbbeta3 activation is less clear. We report that calcium and integrin binding protein 1 (CIB1), which interacts directly with the alphaIIb tail, is an endogenous inhibitor of alphaIIbbeta3 activation; overexpression of CIB1 in megakaryocytes blocks agonist-induced alphaIIbbeta3 activation, whereas reduction of endogenous CIB1 via RNA interference enhances activation. CIB1 appears to inhibit integrin activation by competing with talin for binding to alphaIIbbeta3, thus providing a model for tightly controlled regulation of alphaIIbbeta3 activation.
- VWF (von Willebrand factor) up-regulates the activity of AIIB/b3 integrin (complex) by binding.
  Evidence (PMID 25297919; Homo sapiens, blood platelet): Many studies have contributed to shed light on the importance of von Willebrand factor (VWF) interaction with its platelet receptors, glycoprotein (GP) Ib-IX-V and αIIbβ3 integrin, in promoting primary platelet adhesion and aggregation following vessel injury
- CIB1 (Calcium and integrin-binding protein 1) down-regulates the activity of AIIB/b3 integrin (complex) by binding.
  Evidence (PMID 16418530; Homo sapiens, blood platelet): In response to agonist stimulation, the alphaIIbbeta3 integrin on platelets is converted to an active conformation that binds fibrinogen and mediates platelet aggregation. This process contributes to both normal hemostasis and thrombosis. Activation of alphaIIbbeta3 is believed to occur in part via engagement of the beta3 cytoplasmic tail with talin; however, the role of the alphaIIb tail and its potential binding partners in regulating alphaIIbbeta3 activation is less clear. We report that calcium and integrin binding protein 1 (CIB1), which interacts directly with the alphaIIb tail, is an endogenous inhibitor of alphaIIbbeta3 activation; overexpression of CIB1 in megakaryocytes blocks agonist-induced alphaIIbbeta3 activation, whereas reduction of endogenous CIB1 via RNA interference enhances activation. CIB1 appears to inhibit integrin activation by competing with talin for binding to alphaIIbbeta3, thus providing a model for tightly controlled regulation of alphaIIbbeta3 activation.
- DOK1 (Docking protein 1) down-regulates the activity of AIIB/b3 integrin (complex) by binding.
  Evidence (PMID 19118207; Homo sapiens): Integrins also bind to many PTBdomain-containing proteins (Calderwood et al., 2003) – including Dok1 and integrincytoplasmic-domain-associated protein 1 (ICAP1) – and these can compete with talin for binding to integrin and so can impair activation
- ITGB1BP1 (Integrin beta-1-binding protein 1) down-regulates the activity of AIIB/b3 integrin (complex) by binding.
  Evidence (PMID 19118207; Homo sapiens): Integrins also bind to many PTBdomain-containing proteins (Calderwood et al., 2003) – including Dok1 and integrincytoplasmic-domain-associated protein 1 (ICAP1) – and these can compete with talin for binding to integrin and so can impair activation
- F-actin_assembly (phenotype) down-regulates the activity of AIIB/b3 integrin (complex) by relocalization.
  Evidence (PMID 27871158; Homo sapiens): Integrin αIIbβ3 is retained by the actin cytoskeleton in resting platelets but is released to the cell surface during platelet activation.
- ITGA2B (Integrin alpha-IIb) is a component of AIIB/b3 integrin (complex).
  Evidence (PMID 16988024): Integrins are one of the major families of cell adhesion receptors (Humphries, 2000; Hynes, 2002). All integrins are non-covalently-linked, heterodimeric molecules containing an α and a β subunit. Both subunits are type I transmembrane proteins, containing large extracellular domains and mostly short cytoplasmic domains (Springer and Wang, 2004; Arnaout et al., 2005). Mammalian genomes contain 18 α subunit and 8 β subunit genes, and to date 24 different α,β combinations have been identified at the protein level. Although some subunits only appear in a single heterodimer, twelve integrins contain the β1 subunit, and five contain αV.
- ITGB3 (Integrin beta-3) is a component of AIIB/b3 integrin (complex).
  Evidence (PMID 16988024): Integrins are one of the major families of cell adhesion receptors (Humphries, 2000; Hynes, 2002). All integrins are non-covalently-linked, heterodimeric molecules containing an α and a β subunit. Both subunits are type I transmembrane proteins, containing large extracellular domains and mostly short cytoplasmic domains (Springer and Wang, 2004; Arnaout et al., 2005). Mammalian genomes contain 18 α subunit and 8 β subunit genes, and to date 24 different α,β combinations have been identified at the protein level. Although some subunits only appear in a single heterodimer, twelve integrins contain the β1 subunit, and five contain αV.